a very-long-chain phytoceramide (cpd45332) in ModelSEED biochemistry

formula C41H81NO4R2, charge 0; SMILES *CCCCCCCCCCCCCCCCCCCCCCC(=O)N[C@@H](CO)[C@H](O)[C@H](O)CCCCCCCCCCCCCC*

MetaCyc Very-Long-Chain-Phytoceramides

Formed in:
- VERY-LONG-CHAIN-FATTY-ACYL-COA + a phytosphingosine <=> CoA + H+ + a very-long-chain phytoceramide (rxn58362)
Consumed in:
- O2 + 2 H+ + 2 FERROCYTOCHROME-B5 + a very-long-chain phytoceramide <=> H2O + 2 FERRICYTOCHROME-B5 + a very-long-chain (2'R)-2'-hydroxy-phytoceramide (rxn59887)